Keratan Sulfate
Homo sapiens, Comparative Toxicogenomics Database, MeSH D007632

Interactions in context:
- B3GNT2 protein results in increased chemical synthesis of Keratan Sulfate (PMID 12218059)
- B4GALT1 protein results in increased chemical synthesis of Keratan Sulfate (PMID 12218059)
- CHST6 protein results in increased sulfation of and results in increased chemical synthesis of Keratan Sulfate (PMID 12218059)
- GNS affects the degradation of Keratan Sulfate (PMID 3391615)
